CST9: innate immunity interactions
Curated in InnateDB. Organism: Homo sapiens.

- IRF8 interacts with CST9 (physical association; CST9 dna). chromatin immunoprecipitation assays, monocyte, histiocytic lymphoma cell, PMID 19801548